Reaction: a 1-O-alkyl-2-acetyl-sn-glycero-3-phosphocholine (MNXM1105111) + H2O (WATER) = acetate (MNXM26) + a 1-O-alkyl-sn-glycero-3-phosphocholine (MNXM727572)
Not balanced or not checked.

The same reaction in each source database:
- Rhea: a 1-O-alkyl-2-acetyl-sn-glycero-3-phosphocholine + H2O = a 1-O-alkyl-sn-glycero-3-phosphocholine + acetate + H(+)

Names: 1-alkyl-2-acetylglycerophosphocholine esterase
EC numbers: 3.1.1.47 (1-alkyl-2-acetylglycerophosphocholine esterase)
Source identifiers: Rhea 17777
MetaNetX MNXR192013
